# Chlortetracycline biosynthesis, pretetramide => chlortetracycline
KEGG module M00823
Class: Pathway modules > Biosynthesis of terpenoids and polyketides > Type II polyketide biosynthesis

[Reaction steps]
1) Pretetramid => 6-Methylpretetramide. S-Adenosyl-L-methionine + Pretetramid <=> S-Adenosyl-L-homocysteine + 6-Methylpretetramide (R09189, EC 2.1.1.-); catalysed by C-methyltransferase (oxyF, K14251).
2) 6-Methylpretetramide => 4-Hydroxy-6-methylpretetramide. 6-Methylpretetramide + NADPH + Oxygen + H+ <=> 4-Hydroxy-6-methylpretetramide + NADP+ + H2O (R05463, EC 1.14.13.232); catalysed by 6-methylpretetramide 4-monooxygenase (oxyE, K14253).
3) 4-Hydroxy-6-methylpretetramide => 4-Keto-anhydrotetracycline. 4-Hydroxy-6-methylpretetramide + NADPH + Oxygen + H+ <=> 4-Keto-anhydrotetracycline + NADP+ + H2O (R05462, EC 1.14.13.233); catalysed by 6-methylpretetramide 4-monooxygenase / 4-hydroxy-6-methylpretetramide 12a-monooxygenase (oxyL, K14252).
Alternative to steps 2-3: 6-Methylpretetramide => 4-Keto-anhydrotetracycline. 6-Methylpretetramide + 2 NADPH + 2 H+ + 2 Oxygen <=> 4-Keto-anhydrotetracycline + 2 NADP+ + 2 H2O (R09190, EC 1.14.13.232, 1.14.13.233); catalysed by 6-methylpretetramide 4-monooxygenase / 4-hydroxy-6-methylpretetramide 12a-monooxygenase (oxyL, K14252).
4) 4-Keto-anhydrotetracycline => 4-Amino-anhydrotetracycline. 4-Keto-anhydrotetracycline <=> 4-Amino-anhydrotetracycline (R09197); catalysed by aminotransferase (oxyQ, K14254).
5) 4-Amino-anhydrotetracycline => Anhydrotetracycline. 4-Amino-anhydrotetracycline + 2 S-Adenosyl-L-methionine <=> Anhydrotetracycline + 2 S-Adenosyl-L-homocysteine (R09191, EC 2.1.1.335); catalysed by 4-amino-anhydrotetracycline N4-methyltransferase (oxyT, ctcO, K14255).
6) Anhydrotetracycline => 5a,11a-Dehydrotetracycline. Anhydrotetracycline + Oxygen + NADPH + H+ <=> 5a,11a-Dehydrotetracycline + NADP+ + H2O (R04060, EC 1.14.13.38); catalysed by anhydrotetracycline 6-monooxygenase / 5a,11a-dehydrotetracycline 5-monooxygenase (oxyS, cts8, K14256).
7) 5a,11a-Dehydrotetracycline => Tetracycline. Tetracycline + Coenzyme F420 <=> 5a,11a-Dehydrotetracycline + Reduced coenzyme F420 (R05459, EC 1.3.98.4); catalysed by 5a,11a-dehydrotetracycline reductase (oxyR, ctcR, K21301).
8) Tetracycline => Chlortetracycline. Tetracycline + FADH2 + Cl- + Oxygen + H+ <=> Chlortetracycline + FAD + 2 H2O (R11478, EC 1.14.19.49); catalysed by tetracycline 7-halogenase / FADH2 O2-dependent halogenase (ctcP, cts4, K14257).

[Required orthologs, block by block]
1) C-methyltransferase (oxyF, K14251)
2) 6-methylpretetramide 4-monooxygenase / 4-hydroxy-6-methylpretetramide 12a-monooxygenase (oxyL, K14252)
3) 6-methylpretetramide 4-monooxygenase (oxyE, K14253)
4) aminotransferase (oxyQ, K14254)
5) 4-amino-anhydrotetracycline N4-methyltransferase (oxyT, ctcO, K14255)
6) anhydrotetracycline 6-monooxygenase / 5a,11a-dehydrotetracycline 5-monooxygenase (oxyS, cts8, K14256)
7) 5a,11a-dehydrotetracycline reductase (oxyR, ctcR, K21301)
8) complex of tetracycline 7-halogenase / FADH2 O2-dependent halogenase (ctcP, cts4, K14257) + flavin reductase (NADH) (ctcQ, K21297)

[Logical definition]
K14251 K14252 K14253 K14254 K14255 K14256 K21301 K14257+K21297

[Pathways]
Tetracycline biosynthesis (map00253)
Biosynthesis of type II polyketide products (map01057)
Metabolic pathways (map01100)
Biosynthesis of secondary metabolites (map01110)

[Reaction modules]
RM035  Transamination and N,N-dimethylation in polyketide biosynthesis
